Relations of Homo sapiens H1-3 in Comparative Toxicogenomics Database, through Pathway Commons
This database curates links between chemicals and genes. Its gene-to-gene pairs are inferred by rule, often only because both genes are linked to the same chemical, so the cited papers may not show a direct effect.

H1-3 has its expression controlled by NOG [PMID 27188386].
H1-3 has its state changed by ADIPOQ [PMID 19081562, 27156127]; AKR1C3 [PMID 19010312, 20036328, 27156127]; AQP7 [PMID 11972053, 32406909]; AQP9 [PMID 11972053, 19341753, 32406909]; AS3MT [PMID 28537708, 32406909]; BMP15 [PMID 22366471, 27156127]; BMP2 [PMID 23313114, 27156127]; CGA [PMID 19501113, 20378682, 22451503, 27156127]; CGB3 [PMID 8263139, 18191855, 19368227, 20130263, 22429990, 22461451 and 2 more]; CGB5 [PMID 8263139, 18191855, 19368227, 20130263, 22429990, 22461451 and 2 more]; CGB8 [PMID 8263139, 18191855, 19368227, 20130263, 22429990, 22461451 and 2 more]; COMT [PMID 15288375, 27156127]; CTSL [PMID 23968587, 32406909]; CYP19A1 [PMID 9435150, 16024248, 16030167, 16054388, 16569475, 21259292 and 4 more]; CYP1A1 [PMID 27156127, 31374317]; CYP1A2 [PMID 12814970, 27156127]; CYP1B1 [PMID 15479032, 27156127]; CYP2C19 [PMID 9714305, 27156127]; ESR1 [PMID 16061840, 27156127]; ESRRA [PMID 20351196, 27156127]; FGF8 [PMID 27156127]; FGF9 [PMID 22798350, 27156127]; FSHB [PMID 8263139, 17028438, 18535249, 19081562, 19501113, 22067323 and 12 more]; GDF9 [PMID 22366471, 27156127]; GSTO1 [PMID 16930657, 32406909].
H1-3 has its state changed by HSD17B1 [PMID 16054388, 18855374, 27156127]; HSD17B12 [PMID 16166196, 17280614, 17641292, 27156127]; HSD17B2 [PMID 16054388, 27156127]; HSD17B4 [PMID 16054388, 27156127]; HSD17B7 [PMID 16054388, 27156127]; IGF1 [PMID 17656051, 19081562, 21239528, 21315524, 22798350, 23152920 and 2 more]; IGF2 [PMID 24055520, 27156127]; LHB [PMID 8263139, 19394185, 23433069, 27156127]; NAMPT [PMID 23315983, 27156127]; OGA; PNP [PMID 12928150, 19248796, 32406909]; PRL [PMID 2943108, 12650681, 27156127]; SLC22A6 [PMID 21244849, 27156127]; SLCO1B1 [PMID 16479312, 32406909]; SULT1E1 [PMID 27156127]; TGFB1 [PMID 18635743, 27156127]; TNF [PMID 16030167, 27156127].
H1-3 is affected by (-)-epigallocatechin 3-gallate [PMID 22079256]; 17beta-estradiol [PMID 27156127]; 2,3,7,8-tetrachlorodibenzodioxine [PMID 22574217]; 5-fluorouracil [PMID 15585135]; Bisphenol B [PMID 34186270]; FR900359 [PMID 37730182]; Lactic Acid [PMID 30851411]; N(alpha)-methyl-L-tryptophan [PMID 31054353]; N,N,N',N'-tetrakis(2-pyridylmethyl)ethylenediamine [PMID 19013360]; acrolein [PMID 32699268]; aflatoxin B1 [PMID 27153756]; all-trans-retinoic acid [PMID 15498508, 33167477]; alpha-pinene [PMID 32699268]; arsenite(3-) [PMID 32406909]; benzo[a]pyrene [PMID 22316170]; bisphenol A [PMID 29275510, 34186270]; chromium(6+) [PMID 30690063]; cisplatin [PMID 27594783]; copper(II) sulfate [PMID 20599845]; crocidolite asbestos [PMID 25351596]; dimethyl sulfoxide [PMID 24834073]; dorsomorphin [PMID 27188386]; enzyme inhibitor [PMID 23301498]; geldanamycin [PMID 26705709]; genistein [PMID 27156127].
H1-3 is affected by hydroquinone [PMID 23416264]; leflunomide [PMID 28988120]; lucanthone [PMID 21148553]; mercury dibromide [PMID 26272509]; methotrexate [PMID 24449571]; methylarsonous acid [PMID 23876855]; methylisothiazolinone [PMID 31629900]; ozone [PMID 32699268]; perfluorooctanoic acid [PMID 36326898]; phenylmercury acetate [PMID 26272509, 27188386]; picene [PMID 32251684]; potassium chromate [PMID 22079256, 22714537]; rotenone [PMID 29955902]; silicon dioxide [PMID 25895662]; silver(1+) nitrate [PMID 22831968]; sodium arsenite [PMID 24516582]; sunitinib [PMID 31533062]; tamibarotene [PMID 15498508]; thimerosal [PMID 27188386]; torcetrapib [PMID 23228038]; trichostatin A [PMID 24935251, 26272509]; valproic acid [PMID 24935251]; versicolorin A [PMID 32106047]; volatile organic compound [PMID 32699268].
H1-3 is in a complex with ESR1; G3BP1.